# hsa-miR-2909

Organism: Homo sapiens
Source: miRTarBase
Content: experimentally tested microRNA to target interactions; genes are those of the organism named

Repressed targets with strong evidence (2):
- CD276 (CD276 molecule): Luciferase reporter assay, Western blotting; PMID 33676551
- PTEN (phosphatase and tensin homolog): Luciferase reporter assay, qRT-PCR, Flow cytometry, ELISA; PMID 33264610

Weak evidence from HITS-CLIP, PMID 19536157 (2):
NFASC, SREK1

Weak evidence from HITS-CLIP, PMID 23313552 (3):
- SLC2A1 (solute carrier family 2 member 1)
- NEK4 (NIMA related kinase 4)
- SRSF2 (serine and arginine rich splicing factor 2)

Weak evidence from HITS-CLIP, PMID 23706177 (1):
CPM

Weak evidence from HITS-CLIP, PMID 23824327 (8):
TXNDC16, UBE2QL1, SLC22A6, APPL1, ZNF281, UFD1, MCM9, KIF1C

Weak evidence from HITS-CLIP, PMID 27418678 (4):
RASA4, SH3TC2, TRABD2A, ZNF587

Weak evidence from HITS-CLIP, PMID 28735896 (1):
WNT10A

Weak evidence from PAR-CLIP, PMID 20371350 (2):
- LIPG (lipase G, endothelial type)
- ZNF322P1 (zinc finger protein 322 pseudogene 1)

Weak evidence from PAR-CLIP, PMID 21572407 (4):
C19orf12, HBP1, PPP1CB, ZMAT4

Weak evidence from PAR-CLIP, PMID 22012620 (2):
TOMM40L, EIF4E3

Weak evidence from PAR-CLIP, PMID 23446348 (3):
CDK2 SREK1IP1 CTC1

Weak evidence from PAR-CLIP, PMID 23592263 (5):
RTKN, XRCC6, APEX1, UHMK1, DDX6

Weak evidence from PAR-CLIP, PMID 24398324 (1):
VPS4A

Weak evidence from PAR-CLIP, PMID 26701625 (5):
- AGAP1 (ArfGAP with GTPase domain, ankyrin repeat and PH domain 1)
- FOSL1 (FOS like 1, AP-1 transcription factor subunit)
- POLE3 (DNA polymerase epsilon 3, accessory subunit)
- RHOG (ras homolog family member G)
- SETDB1 (SET domain bifurcated histone lysine methyltransferase 1)

Weak evidence from PAR-CLIP, PMID 27292025 (2):
MTRNR2L1, RUBCNL
